Pathway: L-methionine biosynthesis via de novo pathway
Organism: Actinobacillus pleuropneumoniae (Haemophilus pleuropneumoniae)

Class: Amino-acid biosynthesis

Sub-pathway: L-homoserine from L-aspartate
Step 2 of 3: Aspartate-semialdehyde dehydrogenase, gene asd, UniProt Q44151, EC 1.2.1.11
  L-aspartate 4-semialdehyde + phosphate + NADP(+) = 4-phospho-L-aspartate + NADPH + H(+) [RHEA:24284]
  Function: Catalyzes the NADPH-dependent formation of L-aspartate-semialdehyde (L-ASA) by the reductive dephosphorylation of L-aspartyl-4-phosphate.
